Relations of Homo sapiens RPS2P32 in Comparative Toxicogenomics Database, through Pathway Commons
This database curates links between chemicals and genes. Its gene-to-gene pairs are inferred by rule, often only because both genes are linked to the same chemical, so the cited papers may not show a direct effect.

RPS2P32 has its expression controlled by INS [PMID 28628672].
RPS2P32 is affected by 3-isobutyl-1-methyl-7H-xanthine [PMID 28628672]; 4,4'-sulfonyldiphenol [PMID 28628672]; aristolochic acid A [PMID 33212167]; benzo[a]pyrene [PMID 27901495]; bisphenol A [PMID 28628672]; bisphenol F [PMID 28628672]; cadmium atom [PMID 24376830]; cisplatin [PMID 27392435]; dexamethasone [PMID 28628672]; indometacin [PMID 28628672]; perfluorohexanesulfonic acid [PMID 25812627]; perfluorononanoic acid [PMID 25812627]; perfluorooctane-1-sulfonic acid [PMID 25812627]; perfluorooctanoic acid [PMID 25812627]; sodium arsenite [PMID 34032870].